Phospholipid metabolism in Brevibacillus brevis (strain 47 / JCM 6285 / NBRC 100599)

Class: Lipid metabolism

Member: Phosphate acyltransferase, gene plsX (BBR47_36280), UniProt C0ZFP6, EC 2.3.1.274
  a fatty acyl-[ACP] + phosphate = an acyl phosphate + holo-[ACP] [RHEA:42292]
  Location: Cytoplasm
  Function: Catalyzes the reversible formation of acyl-phosphate (acyl-PO(4)) from acyl-[acyl-carrier-protein] (acyl-ACP). This enzyme utilizes acyl-ACP as fatty acyl donor, but not acyl-CoA.
  Evidence for the pathway: by sequence model
